Pathway figure: Checkpoint inhibitors: mode of action
Paper: Severe toxicity from checkpoint protein inhibitors: What intensive care physicians need to know?. Virginie Lemiale, et al. Ann Intensive Care. 2019;9:25. PMC6358632, Fig. 1
Automatic matches of the figure's words to Homo sapiens gene names (unchecked): PDCD1, CTLA4, CD274

Caption: Checkpoint inhibitors: mode of action. a Tumor cell inhibition of the immune system: tumor cells decrease T cell activation via two pathways. Within the tumor, connection between tumor cell PDL-1 and T cell receptor PD-1 associated with MHC T cell receptor leads to inhibition of T cell function. Within the lymphoid tissue, tumor cells inhibit dendritic cells via the CTLA-4 pathway. Cancer cells increase CTLA4 expression by dendritic cells, through T reg cell stimulation. Interaction of CTLA4-Receptor on T cell, inhibits T cell function []. b Mode of action of CTLA-4i or PD-1/PDL-1i. PD-1/PDL-1i blocks the connection between PD-1 and PDL-1 and prevents the inhibition of T cells. T cell cytotoxicity then attacks the tumor cells. CTLA-4i blocks the connection between dendritic cells and T cells related to CTL14. CTLA-4i removes the inhibition related to dendritic cell on T cells
